KLHL35: innate immunity interactions
Curated in InnateDB. Organism: Homo sapiens.

- ALAS1 interacts with KLHL35 (physical association). two hybrid, PMID 25416956